Pathway figure: Workflow: network analysis, relevant organ location network analysis, gene ontology, and pathway analysis were performed on active compounds identified in Pulsatillae Radix (PR) by screening and target fishing
Paper: Systems Pharmacological Approach of Pulsatillae Radix on Treating Crohn's Disease. Su Yeon Suh, et al. Evid Based Complement Alternat Med. 2017;2017:4198035. PMC5474285, F1
Possible Homo sapiens genes, matched automatically to the figure's text: MPL, MPI, LPA, APC, BAD, BAX
